A biochemical reaction

[Equation]
Gibberellin A15 open lactone + 2-Oxoglutarate + Oxygen <=> Gibberellin A24 + Succinate + CO2 + H2O

[Compounds]
  H2O (C00001, H2O)
  Oxygen (C00007, O2)
  CO2 (C00011, CO2)
  2-Oxoglutarate (C00026, C5H6O5)
  Succinate (C00042, C4H6O4)
  Gibberellin A15 open lactone (C11860, C20H28O5)
  Gibberellin A24 (C11861, C20H26O5)

[Substrate-product pairs]
  Gibberellin A15 open lactone / Gibberellin A24 (RC00893)

[Pathways]
  Diterpenoid biosynthesis (map00904)
  Metabolic pathways (map01100)
  Biosynthesis of secondary metabolites (map01110)

[Modules]
  Gibberellin A4/A1 biosynthesis, plants, GA12/GA53 => GA4/GA1 (M00928)

Name of this reaction: (gibberellin-44),2-oxoglutarate:oxygen oxidoreductase
KEGG reaction R06323

[Enzymes]
  gibberellin-44 dioxygenase (EC 1.14.11.12)

[Orthologs]
  gibberellin-44 dioxygenase (GA20ox, K05282): Arabidopsis GA20OX5, GA20OX4, GA20OX1, GA20OX3, GA20OX2

[Comment]
  GA 20-oxidase(2-oxoglutarate dependent dioxygenase),GA20ox

[Cross-references]
  RHEA: 60783
